Organism: Escherichia coli K-12
EC: 2.4.2.4
Copies in the complex: 2

Reactions catalysed
Deoxyuridine + Phosphate => Uracil + Deoxyribose 1-phosphate
Deoxyribose 1-phosphate + Thymine => Phosphate + Thymidine
Thymidine + Phosphate <=> Thymine + Deoxyribose 1-phosphate

Function
Involved in transferase activity, transferring glycosyl groups. The enzymes which catalyze the reversible phosphorolysis of pyrimidine nucleosides are involved in the degradation of these compounds and in their utilization as carbon and energy sources, or in the rescue of pyrimidine bases for nucleotide synthesis.

Enzyme or complex: thymidine phosphorylase / uracil phosphorylase (Thymidine phosphorylase, deoA, UniProt P07650)